melarsomine
Canis lupus familiaris, Comparative Toxicogenomics Database, MeSH C076253

Melarsomine results in decreased expression of mRNA:
- GLI1, GLI2, PTCH1 (PMID 31645504)

Melarsomine results in decreased expression of protein:
- GLI1, SHH (PMID 31645504)

Effects on cell and tissue processes:
- melarsomine results in increased cell death, in Bone and Bones, Cell Line, Tumor (PMID 31645504)
- melarsomine results in decreased cellular metabolic process, in Bone and Bones, Cell Line, Tumor (PMID 31645504)
- [melarsomine affects mitotic cell cycle process] which results in increased G0 to G1 transition, in Bone and Bones, Cell Line, Tumor (PMID 31645504)
- melarsomine affects mitotic cell cycle process, in Bone and Bones, Cell Line, Tumor (PMID 31645504)
